Equation: precorrin-3B + S-adenosyl-L-methionine = precorrin-4 + S-adenosyl-L-homocysteine + 3 H(+)
Left side:
- precorrin-3B [precorrin-3B(6−)]: CHEBI:77870; formula C43H44N4O17, charge -6; SMILES C[C@]1(O)c2[nH]c(c(CCC(=O)[O-])c2CC(=O)[O-])Cc2[nH]c(c(CC(=O)[O-])c2CCC(=O)[O-])/C=C2\[NH+]=C(/C=C3\N[C@]14OC(=O)C[C@@]4(C)[C@@H]3CCC(=O)[O-])[C@@](C)(CC(=O)[O-])[C@@H]2CCC(=O)[O-]
- S-adenosyl-L-methionine [S-adenosyl-L-methionine zwitterion]: CHEBI:59789; formula C15H23N6O5S, charge 1; SMILES C[S+](CC[C@H]([NH3+])C(=O)[O-])C[C@H]1O[C@@H](n2cnc3c(N)ncnc32)[C@H](O)[C@@H]1O
Right side:
- precorrin-4 [precorrin-4(8−)]: CHEBI:57769; formula C44H44N4O17, charge -8; SMILES CC(=O)C12N/C(=C\C3=NC(=C(CCC(=O)[O-])[C@]3(C)CC(=O)[O-])Cc3[nH]c(c(CCC(=O)[O-])c3CC(=O)[O-])CC3=NC1=C(CC(=O)[O-])[C@@]3(C)CCC(=O)[O-])[C@@H](CCC(=O)[O-])[C@]2(C)CC(=O)[O-]
- S-adenosyl-L-homocysteine [S-adenosyl-L-homocysteine zwitterion]: CHEBI:57856; formula C14H20N6O5S, charge 0; SMILES Nc1ncnc2c1ncn2[C@@H]1O[C@H](CSCC[C@H]([NH3+])C(=O)[O-])[C@@H](O)[C@H]1O
- 3 x H(+) [hydron]: CHEBI:15378; formula H, charge 1; SMILES [H+]
Reaction SMILES (left to right): C[C@]1(O)C2=C(CC(=O)[O-])C(CCC(=O)[O-])=C(CC3=C(CCC(=O)[O-])C(CC(=O)[O-])=C(/C=C4\[NH+]=C(/C=C5\N[C@]16OC(=O)C[C@@]6(C)[C@@H]5CCC(=O)[O-])[C@@](C)(CC(=O)[O-])[C@@H]4CCC(=O)[O-])N3)N2.C[S+](CC[C@H]([NH3+])C(=O)[O-])C[C@H]1O[C@@H](N2C=NC3=C2N=CN=C3N)[C@H](O)[C@@H]1O>>CC(=O)C12N/C(=C\C3=NC(=C(CCC(=O)[O-])[C@]3(C)CC(=O)[O-])CC3=C(CC(=O)[O-])C(CCC(=O)[O-])=C(CC4=NC1=C(CC(=O)[O-])[C@@]4(C)CCC(=O)[O-])N3)[C@@H](CCC(=O)[O-])[C@]2(C)CC(=O)[O-].NC1=NC=NC2=C1N=CN2[C@@H]1O[C@H](CSCC[C@H]([NH3+])C(=O)[O-])[C@@H](O)[C@H]1O.[H+].[H+].[H+]
Status: approved, chemically balanced.

Enzymes curated in Swiss-Prot (4 proteins, 4 organisms):
- Mycobacterium bovis (strain ATCC BAA-935 / AF2122/97): cobIJ (P66878)
- Mycobacterium tuberculosis (strain ATCC 25618 / H37Rv): cobIJ (P9WGB3)
- Mycobacterium tuberculosis (strain CDC 1551 / Oshkosh): cobIJ (P9WGB2)
- Sinorhizobium sp: cobJ (P21640)

Literature: PMID:8226690, PMID:8405386

Enzyme classification: EC 2.1.1.131, precorrin-3B C(17)-methyltransferase
Gene Ontology function: GO:0030789 precorrin-3B C17-methyltransferase activity
Cross-references: MetaCyc 2.1.1.131-RXN; KEGG R05180
Rhea entry RHEA:12761.
